Comparative analysis of CYP716A subfamily enzymes for the heterologous production of C-28 oxidized triterpenoids in transgenic yeast
Comparative analysis of CYP716A subfamily enzymes for the heterologous production of C-28 oxidized triterpenoids in transgenic yeast. Hayato Suzuki, et al. Plant Biotechnol (Tokyo). 2018 Jun 25;35(2):131-139. PMC6879395, F1
